Automatic matches of the figure's words to Homo sapiens gene names (unchecked): GCG, GLP1R, ZGLP1, KCNJ11, ABCC8, ADCY1, ADCY2, ADCY3, ADCY4, ADCY5, ADCY6, ADCY7, ADCY8, ADCY9, ADCY10, GNAS, GNAL, PRKAR1A, PRKAR1B, PRKAR2A, PRKAR2B, PRKACA, PRKACB, PRKACG, RAPGEF4, CREB1, CREB3, CREB5, CREB3L1, CREB3L2, CREB3L3, CREB3L4, CREM, ATF1, ATF2, CAMP

Caption: GLP-1 signaling pathways in pancreatic beta cells. Secreted GLP-1 from enteroendocrine L cells in the small intestine epithelium acts on several target cells, such as pancreatic beta cells. GLP-1 receptor agonists are associated with cAMP-dependent pathways, which amplify regulated exocytosis and increase cell survival and proliferation. Amplification and survival pathways controlled by cAMP as a second messenger activate PKA and EPAC sensors. Once activated, these sensors maintain endocrine function by modulating CREB transcriptional activity
Paper: Unlocking Therapeutic Synergy: Tailoring Drugs for Comorbidities such as Depression and Diabetes through Identical Molecular Targets in Different Cell Types. Thierry Coppola, et al. Cells. 2023 Dec;12(23). PMC10706795, F3
Pathway figure: GLP-1 signaling pathways in pancreatic beta cells
